MNXR153422: Enterobacterial common antigen (x4) core oligosaccharide lipid A transport (periplasm to extracellular)

Reaction: (enterobacterial common antigen)x4 core oligosaccharide lipid A [side 1] = (enterobacterial common antigen)x4 core oligosaccharide lipid A [side 2]
Mass and charge balanced. Transport between compartments.
Compounds:
- (enterobacterial common antigen)x4 core oligosaccharide lipid A (MNXM741410; biggM:eca4colipa), C272H451N14O160P4, charge -11, SMILES CCCCCCCCCCCCCC(=O)OC(CCCCCCCCCCC)CC(=O)OC1C(NC(=O)CC(CCCCCCCCCCC)OC(=O)CCCCCCCCCCC)C(OCC2OC(OP(=O)([O-])O)C(NC(=O)CC(O)CCCCCCCCCCC)C(OC(=O)CC(O)CCCCCCCCCCC)C2O)OC(COC2(C(=O)[O-])CC(OC3(C(=O)[O-])CC(OC4(C(=O)[O-])CC(O)C(O)C(C(O)CO)O4)C(OC4OC(C)C(O)C(O)C4O)C(C(O)CO)O3)C(OC3OC(C(O)CO)C(OP(=O)([O-])O)C(OC4OC(C(O)COC5OC(C(O)CO)C(O)C(O)C5O)C(OP(=O)([O-])O)C(OC5OC(COC6OC(CO)C(O)C(O)C6O)C(O)C(OC6OC(CO)C(O)C(O)C6OC6OC(COC7OC(C(O)COC8OC(CO)C(OC9OC(C(=O)[O-])C(OC%10OC(C)C(NC(C)=O)C(OC%11OC(CO)C(OC%12OC(C(=O)[O-])C(OC%13OC(C)C(NC(C)=O)C(OC%14OC(CO)C(OC%15OC(C(=O)[O-])C(OC%16OC(C)C(NC(C)=O)C(OC%17OC(CO)C(OC%18OC(C(=O)[O-])C(OC%19OC(C)C(NC(C)=O)C(O)C%19O)C(O)C%18NC(C)=O)C(O)C%17NC(C)=O)C%16O)C(O)C%15NC(C)=O)C(O)C%14NC(C)=O)C%13O)C(O)C%12NC(C)=O)C(O)C%11NC(C)=O)C%10O)C(O)C9NC(C)=O)C(O)C8NC(C)=O)C(O)C(O)C7O)C(O)C(O)C6O)C5O)C4O)C3O)C(C(O)CO)O2)C1OP(=O)([O-])O

The same reaction in each source database:
- BiGG ECA4COLIPAtex (Enterobacterial common antigen (x4) core oligosaccharide lipid A transport (periplasm to extracellular)): (enterobacterial common antigen)x4 core oligosaccharide lipid A [extracellular] = (enterobacterial common antigen)x4 core oligosaccharide lipid A [periplasm]
- BiGG EX_eca4colipa_e ((enterobacterial common antigen)x4 core oligosaccharide lipid A exchange): (enterobacterial common antigen)x4 core oligosaccharide lipid A [model boundary] = (enterobacterial common antigen)x4 core oligosaccharide lipid A [extracellular]
